Reaction: O2 + 2-Methylquinoline-3,4-diol <-> Carbon monoxide + N-Acetylanthranilate (SABIO-RK)
KEGG Reaction: R05155